tRNA-uridine aminocarboxypropyltransferase 2 (gene DTWD2, UniProt Q8NBA8, HMDBP12075); also called DTW domain-containing protein 2

Organism: Homo sapiens
EC: 2.5.1.25
Specific function: Catalyzes the formation of 3-(3-amino-3-carboxypropyl)uridine (acp3U) at position 20a in the D-loop of several cytoplasmic tRNAs (acp3U(20a)) (PubMed:31804502). Also has a weak activity to form acp3U at position 20 in the D-loop of tRNAs (acp3U(20)) (PubMed:31804502).
Domains: DTW (PF03942)

Associated metabolites:
3-(3-Amino-3-carboxypropyl)uridine

Gene Ontology:
Biological process: tRNA modification
Cellular component: nucleus; cytoplasm
Molecular function: tRNA-uridine aminocarboxypropyltransferase activity

References:
PMID 14702039, PMID 15489334, PMID 15372022, PMID 22814378, PMID 23186163, PMID 31804502